EC 3.2.1.80: fructan beta-fructosidase (BRENDA) (part 1 of 5)
Reaction: Hydrolysis of terminal, non-reducing (2->1)- and (2->6)-linked beta-D-fructofuranose residues in fructans
Class: Hydrolases > Glycosylases > Glycosidases, i.e. enzymes that hydrolyse O- and S-glycosyl compounds
Synonyms: (6&1) FEH, 1-FEH, 1-FEH I, 1-FEH IIa, 1-FEHa, 1-KEH, 1-kestose exohydrolase, 2,1-beta-D-fructan fructohydrolase, 6&1-FEH w1, 6-FEH, AtcwINV1 D239A mutant, AtcwINV3, AtcwINV6, beta-D-fructan fructanohydrolase, BfrA, Ci1-1-FEH IIa, EC 3.2.1.153, exo-beta-D-fructosidase, exo-beta-fructosidase, exoinulinase, FEH, FEH1, fructan 1-exohydrolase, fructan 1-exohydrolase I, fructan 1-exohydrolase II, fructan 1-exohydrolase IIa, fructan 6-exohydrolase, fructan beta-fructosidase, fructan exohydrolase, Fructanase, fructofuranosidase, polysaccharide beta, fructofuranosyl hydrolase, glycoside hydrolase, inuD, inuE, inulinase, invertase, levanase, Lp6-FEHa, P-I, polysaccharide beta-fructofuranosidase, sacCp, Wfh-sm1
MetaCyc pathways: fructan degradation; sucrose degradation III (sucrose invertase); sucrose degradation V (sucrose alpha-glucosidase)
KEGG pathways: Biosynthesis of secondary metabolites; Fructose and mannose metabolism; Galactose metabolism; Starch and sucrose metabolism

Protein:
- Streptococcus salivarius, Cichorium intybus, Aspergillus fumigatus, Bacillus sp. (in: Bacteria), Bacillus sp. (in: Bacteria) 11, Triticum aestivum, Arabidopsis thaliana, Beta vulgaris, Kluyveromyces marxianus, Kluyveromyces marxianus Ys-1, Aspergillus niger, Aspergillus niger SL-09, Penicillium sp., Penicillium sp. TN-88, Smallanthus sonchifolius, Meyerozyma guilliermondii, Penicillium janczewskii, Aspergillus ficuum, Arctium lappa, Thermotoga maritima, Paenibacillus amylolyticus, Helianthus tuberosus [Takahashi 1985, De Roover 1999, Verhaest 2004, Gill 2004, Van den Ende 2000, Uzunova 2001, Yang 2004, Kawakami 2005, De Coninck 2005, Van den Ende 2004, Singh 2007a, Zhang 2006, Moriyama 2007, Narai-Kanayama 2007, Gong 2007, Singh 2007b, Pessoni 2007, Mutanda 2009, Arrizon 2011, Ueno 2011, Kawakami 2012, Martinez 2014, Shi 2019, Zhan 2018]
- (Fr.) Keissler; Alternaria alternata [Hamdy 2002]
- B235; Lactiplantibacillus pentosus, Lactiplantibacillus pentosus B235 [Paludan-Muller 2002]
- Belgian endive; Cichorium intybus [Van den Ende 2001]
- EI; Aspergillus awamori, Aspergillus awamori EI [Nagem 2004]
- G7a; Papiliotrema aurea, Papiliotrema aurea G7a [Gao 2007]
- G7a1; Debaryomyces hansenii, Debaryomyces hansenii G7a1 [Gao 2007]
- GS-5; Streptococcus mutans, Streptococcus mutans GS-5 [Burne 1987, Burne 1992]
- JNSP5-06; Aspergillus ficuum, Aspergillus ficuum JNSP5-06 [Jing 2003]
- Jerusalem artichoke; Helianthus tuberosus [Frehner 1984]
- OUC1; Meyerozyma guilliermondii, Meyerozyma guilliermondii OUC1 [Gao 2007]
- T14V; Actinomyces naeslundii, Actinomyces naeslundii T14V [Norman 1995]
- YS-1; Kluyveromyces marxianus, Kluyveromyces marxianus Ys-1 [Singh 2008]
- barley; Hordeum vulgare [Henson 1998]
- cultivar Hokushu; Phleum pratense [Tamura 2011]
- cv. Pajero; Triticum aestivum [Van Riet 2006]
- drought-resistant varieties Kauz and Westonia; Triticum aestivum [Zhang 2009]
- ingbritt; Streptococcus mutans [Igarashi 1992]
- marine yeast, isolated from sediment at China South See; Papiliotrema aurea, Papiliotrema aurea G7a [Sheng 2008]
- oat; Avena sativa [Henson 1996]
- perennial ryegrass, genotype Aberchoice; Lolium perenne [Gasperl 2015]
- sugar beet; Beta vulgaris [Van den Ende 2003]
- va Tenshin; Allium cepa [Benkeblia 2005]
- var. bulgaricus; Kluyveromyces marxianus [Santos 2007]
- winter wheat; Triticum aestivum [Van Den Ende 2003]
- 1-FEH (A9JIF3) (1-FEH (A9JIF3): fragment); Vernonia herbacea [Portes 2006]
- 1-feh IIa (Q93X60); Cichorium intybus [Michiels 2004]
- 1-feh IIa (Q93X60) (1-feh IIa (Q93X60): precursor); Cichorium intybus [Le Roy 2007a]
- 1-feh IIa (Q93X60) (isoenzyme 1-FEH IIa); Cichorium intybus [Verhaest 2005]
- 1-feh IIa (Q93X60) (precursor); Cichorium intybus [Verhaest 2007, Le Roy 2008]
- A0A0D5A4E4, A0A0D5A4L3 (A0A0D5A4E4: Jerusalem artichoke; A0A0D5A4L3: Jerusalem artichoke); Helianthus tuberosus [Xu 2015]
- A0A2Z6G7P5, A0A2Z6G7T9 (A0A2Z6G7P5: aoeh4b; cvs. Gijnlim and Taihouwase; A0A2Z6G7T9: aoeh4a; cv. Gijnlim and Taihouwase); Asparagus officinalis [Ueno 2018]
- CWINV3 (Q67XZ3); Arabidopsis thaliana [Le Roy 2007b]
- D0PQE8 (gene Lp6-FEHa); Lolium perenne, Lolium perenne Bravo [Lothier 2014]
- inu1 (Q96TU3) (var. 2250); Aspergillus awamori [Kulminskaya 2003]
- inuA (O74641) (AF10); Aspergillus niger, Aspergillus niger AF10 [Zhang 2004]
- inuD (Q8J0G1); Penicillium sp., Penicillium sp. TN-88 [Moriyama 2002]
- inuD (Q8J0G1) (precursor); Penicillium sp., Penicillium sp. TN-88 [Moriyama 2006]
- L0N593, D31 (Q3MV21) (L0N593: different cultivars; D31 (Q3MV21): different cultivars); Triticum aestivum [Meguro-Maoka 2016]
- Q64GB3 (variant Bravo); Lolium perenne [Lothier 2007]
- sacC (P05656); Bacillus subtilis [Martel 2011]

Reaction and mechanism:
- 1,1,1-kestose + H2O = beta-D-fructose + sucrose (exclusive hydrolysis of beta-2-6 bonds in fructan-producing plants); Triticum aestivum [Van Riet 2006]

Natural substrates and products:
- the enzyme catalyses the fructan breakdown in plants; Cichorium intybus [Van den Ende 2000]
- the enzyme might play a role as a beta-(2,1)-trimmer throughout the period of active graminan; Triticum aestivum [Van Den Ende 2003]
- the enzyme shows invertase activity releasing fructose and glucose from sucrose, EC 3.2.1.26; Thermotoga maritima [Martinez 2014]
- fructan + H2O -> ?; Paenibacillus amylolyticus [Shi 2019]
- fructans + H2O -> D-fructose (degradation); Streptococcus mutans, Streptococcus mutans GS-5, Helianthus tuberosus [Burne 1987, Frehner 1984]
- inulin + 5 H2O -> 5 beta-D-fructofuranose + alpha-D-glucopyranose; Aspergillus awamori, Penicillium sp., Penicillium sp. TN-88, Aspergillus ficuum, Aspergillus ficuum JNSP5-06, Aspergillus niger, Aspergillus niger AF10 [Kulminskaya 2003, Moriyama 2002, Jing 2003, Zhang 2004]
- inulin + H2O -> oligofructosides; Alternaria alternata [Hamdy 2002]

Substrates and products:
- exo-beta-fructosidases, including exoinulinases (EC 3.2.1.80), can nonspecifically hydrolyze both beta-(2->1) and beta-(2->6)-linkages from the non-reducing end of fructooligosaccharides and fructans. In order to develop a specific analysis for levan in food matrices, a Paenibacillus amylolyticus endolevanase (EC 3.2.1.65) is combined with exoinulinase for levan hydrolysis achieving about 80% hydrolysis yield (19.1% for exoinulinase alone), method evaluation, and modelling. The levanase preparation exhibits an activity of 1116 U/ml towards levan and no activity towards inulin as determined by the reducing value method; Paenibacillus amylolyticus [Shi 2019]
- fructan 6G&1-exohydrolase (6G&1-FEH) hydrolyzes the terminal beta-2,6 and beta-2,1 fructosyl linkages of fructan, substrate specificity, overview. Levan (from Erwinia herbicola) and sucrose are poor substrates. Hydrolysis of inulin-type fructans; Asparagus officinalis [Ueno 2018]
- fructan 6G&1-exohydrolase (6G&1-FEH) hydrolyzes the terminal beta-2,6 and beta-2,1 fructosyl linkages of fructan, substrate specificty, overview; Asparagus officinalis [Ueno 2018]
- inactive with sucrose; Helianthus tuberosus [Xu 2015]
- no activity towards levan; Arctium lappa [Ueno 2011]
- no activity towards sucrose; Cichorium intybus [Verhaest 2005]
- no activity towards sucrose and high degree of polymerization-inulin; Triticum aestivum [Kawakami 2005]
- no activity towards sucrose, 1-kestose, nystose, inulin; Triticum aestivum [Van Riet 2006]
- no hydrolase activity towards sucrose and loliose; Lolium perenne [Lothier 2007]
- not: melizitose, dextran, pseudonigeran; Streptococcus salivarius [Takahashi 1985]
- substrate specificity, overview; Helianthus tuberosus [Zhan 2018]
- substrate specificity, overview. Among beta(2,6) fructans tested, 6-kestotriose is the best substrate while bacterial levan and 6G-kestotriose are more slowly hydrolyzed. Among beta(2,1) fructans, inulin hydrolysis is neglectable while 1-kestotriose and 1,1-kestotetraose are also hydrolyzed but at a much lower rate than 6-kestotriose, poor activity with sucrose; Lolium perenne, Lolium perenne Bravo [Lothier 2014]
- the enzyme is involved in fructan breakdown; Cichorium intybus [Verhaest 2004]
- the enzyme is not able to break the alpha (1-2) linkage present in sucrose; Cichorium intybus [Van den Ende 2000]
- the enzyme preferentially hydrolyzes the beta-2,1 linkage of terminal fructosyl residue of fructan; Arctium lappa [Ueno 2011]
- the recombinant enzyme completely degrades fructans that are composed mainly of beta(2,6)-linked and linear fructans (levan) with a high degree of polymerization. The enzyme has significant activity against beta(2,1)-linked fructans, but considerably less than against beta(2,6)-linked fructans. The enzyme also has weak invertase activity; Phleum pratense [Tamura 2011]
- 1,1,1-kestopentaose + H2O -> ? (18% activity compared to levan); Phleum pratense [Tamura 2011]
- 1,1,1-kestopentaose + H2O -> beta-D-fructose + ?; Triticum aestivum [Kawakami 2005]
- 1,1,1-kestose + H2O -> beta-D-fructose + sucrose (45% enzyme activity in comparison to levan); Lactiplantibacillus pentosus, Lactiplantibacillus pentosus B235 [Paludan-Muller 2002]
- 1,1-kestose + H2O -> beta-D-fructose + sucrose (39% enzyme activity in comparison to levan); Lactiplantibacillus pentosus, Lactiplantibacillus pentosus B235 [Paludan-Muller 2002]
- 1,1-kestotetraose + H2O -> ? (100% activity); Lolium perenne [Lothier 2007]
- 1,1-kestotetraose + H2O -> ? (18% activity compared to levan); Phleum pratense [Tamura 2011]
- 1,1-kestotetraose + H2O -> ? (gene product Wfh-sm1 shows 8% activity with 1,1-kestotetraose compared to sucrose); Triticum aestivum [Kawakami 2012]
- 1,1-nystose + H2O -> beta-D-fructose + sucrose; Triticum aestivum [Kawakami 2005]
- 1,1-nystose + H2O -> beta-D-fructose + sucrose (72% activity of isoform w1 and 83% of w2 in comparison to substrate 1-kestose); Triticum aestivum [Van Den Ende 2003]
- 1-kestose + H2O -> ?; Smallanthus sonchifolius, Cichorium intybus, Arabidopsis thaliana [Narai-Kanayama 2007, Verhaest 2007, Le Roy 2007b]
- 1-kestose + H2O -> ? (100% activity); Arctium lappa, Helianthus tuberosus [Ueno 2011, Xu 2015]
- 1-kestose + H2O -> beta D-fructofuranose + sucrose; Cichorium intybus [Le Roy 2007a]
- 1-kestose + H2O -> beta D-fructofuranose + sucrose (100% activity of both isoforms w1 and w2); Triticum aestivum [Van Den Ende 2003]
- 1-kestose + H2O -> beta-D-fructose + sucrose; Triticum aestivum, Cichorium intybus [Kawakami 2005, Verhaest 2007, Le Roy 2007a, Le Roy 2008]
- 1-kestose + H2O -> beta-D-fructose + sucrose (12% enzyme activity in comparison to levan); Lactiplantibacillus pentosus, Lactiplantibacillus pentosus B235 [Paludan-Muller 2002]
- 1-kestose + H2O -> beta-D-fructose + sucrose (best substrate); Helianthus tuberosus [Zhan 2018]
- 1-kestose + H2O -> beta-D-fructose + sucrose (low activity); Asparagus officinalis [Ueno 2018]
- 1-kestotriose + H2O -> ? (58% activity compared to 1,1-kestotetraose); Lolium perenne [Lothier 2007]
- 1-kestotriose + H2O -> ? (7% activity compared to levan); Phleum pratense [Tamura 2011]
- 1-kestotriose + H2O -> ? (gene product Wfh-sm1 shows 40% activity with 1-kestotriose compared to sucrose); Triticum aestivum [Kawakami 2012]
- 1-kestotriose + H2O -> beta-D-fructose + sucrose; Lolium perenne [Gasperl 2015]
- 1-nystose + H2O -> ?; Smallanthus sonchifolius [Narai-Kanayama 2007]
- 1F,6G-di-beta-D-fructofuranosylsucrose + H2O -> ? (1 and 6G-kestotetraose, 57-69% activity compared to neokestose); Asparagus officinalis [Ueno 2018]
- 1F-fructofuranosylnystose + H2O -> ? (98% activity compared to 1-kestose); Helianthus tuberosus [Xu 2015]
- 1F-fructofuranosylnystose + H2O -> ? (99% activity compared to 1-kestose); Helianthus tuberosus [Xu 2015]
- 6,6-kestotetraose + H2O -> ?; Lolium perenne, Lolium perenne Bravo [Lothier 2014]
- 6-kestose + H2O -> ? (2% activity compared to 1-kestose); Arctium lappa [Ueno 2011]
- 6-kestose + H2O -> beta-D-fructose + sucrose; Triticum aestivum [Kawakami 2005, Van Riet 2006]
- 6-kestose + H2O -> beta-D-fructose + sucrose (0.7% activity of isoform w1 and 1% of w2 in comparison to substrate 1-kestose); Triticum aestivum [Van Den Ende 2003]
- 6-kestose + H2O -> beta-D-fructose + sucrose (low activity); Asparagus officinalis [Ueno 2018]
- 6-kestotriose + H2O -> ? (25% activity compared to levan); Phleum pratense [Tamura 2011]
- 6-kestotriose + H2O -> ? (6% activity compared to 1,1-kestotetraose); Lolium perenne [Lothier 2007]
- 6-kestotriose + H2O -> ? (best substrate); Lolium perenne, Lolium perenne Bravo [Lothier 2014]
- 6-kestotriose + H2O -> ? (gene product Wfh-sm1 shows 38% activity with 6-kestotriose compared to sucrose); Triticum aestivum [Kawakami 2012]
- 6G(1-beta-D-fructofuranosyl)2sucrose + H2O -> ? (i.e. 1,6G-kestotetraose, 14-15% activity compared to neokestose); Asparagus officinalis [Ueno 2018]
- 6G,6-kestotetraose + H2O -> D-fructose + neokestose (100%, chicorium inulin 11.9%, Aerobacter levan 8.5%, sucrose 0% rate of hydrolysis); Avena sativa [Henson 1996]
- 6G-kestotriose + H2O -> ? (19% activity compared to 1,1-kestotetraose); Lolium perenne [Lothier 2007]
- 6G-kestotriose + H2O -> ? (lower activity); Lolium perenne, Lolium perenne Bravo [Lothier 2014]
- Actilight + H2O -> ? (highest activity, Actilight is a commercial mixture composed of 4.8% (w/v) of free sugars (sucrose, glucose and fructose), 35.1% w/v of 1-kestose, 53% w/v of 1-nystose and 7.1% w/v of 1-fructofuranosyl-nystose); Kluyveromyces marxianus [Arrizon 2011]
- Agave tequilana fructan + H2O -> ?; Kluyveromyces marxianus [Arrizon 2011]
- burdock root sugar extract + H2O -> fructose + sucrose + ?; Arctium lappa [Ueno 2011]
- chicory root inulin + H2O -> beta-D-fructose + fructooligosaccharides; Lolium perenne [Gasperl 2015]
- fructan + H2O -> beta-D-fructose + ?; Triticum aestivum, Beta vulgaris, Arabidopsis thaliana, Cichorium intybus [Yang 2004, Van den Ende 2004, Le Roy 2007a]
- fructofuranosylnystose + H2O -> ? (high activity); Helianthus tuberosus [Zhan 2018]
- fructosylnystose + H2O -> ? (35-38% activity compared to neokestose); Asparagus officinalis [Ueno 2018]
- fructosylnystose + H2O -> ? (97% activity compared to 1-kestose); Arctium lappa [Ueno 2011]
- garlic extract + H2O -> ? (60% enzyme activity in comparison to levan); Lactiplantibacillus pentosus, Lactiplantibacillus pentosus B235 [Paludan-Muller 2002]
- inulin + 5 H2O -> 5 beta-D-fructofuranose + alpha-D-glucopyranose; Smallanthus sonchifolius, Cichorium intybus, Kluyveromyces marxianus [Narai-Kanayama 2007, Le Roy 2007a, Arrizon 2011]
- inulin + 5 H2O -> 5 beta-D-fructofuranose + alpha-D-glucopyranose (24% activity compared to 1,1-kestotetraose); Lolium perenne [Lothier 2007]
- inulin + 5 H2O -> 5 beta-D-fructofuranose + alpha-D-glucopyranose (6% activity compared to levan); Phleum pratense [Tamura 2011]
- inulin + 5 H2O -> 5 beta-D-fructofuranose + alpha-D-glucopyranose (no activity with bacterial levan); Penicillium sp., Penicillium sp. TN-88 [Moriyama 2002]
- inulin + 5 H2O -> 5 beta-D-fructofuranose + alpha-D-glucopyranose (no activity with melizitose); Bacillus sp. (in: Bacteria), Bacillus sp. (in: Bacteria) 11 [Uzunova 2001]
- inulin + H2O -> 1-kestose + ?; Aspergillus ficuum [Mutanda 2009]
- inulin + H2O -> ?; Kluyveromyces marxianus, Kluyveromyces marxianus Ys-1, Cichorium intybus, Bacillus subtilis [Singh 2007a, Le Roy 2008, Martel 2011]
- inulin + H2O -> ? (24-26.5% activity compared to neokestose); Asparagus officinalis [Ueno 2018]
- inulin + H2O -> ? (25% activity compared to 1-kestose); Helianthus tuberosus [Xu 2015]
- inulin + H2O -> ? (31% activity compared to 1-kestose); Helianthus tuberosus [Xu 2015]
- inulin + H2O -> ? (42% activity compared to 1-kestose); Arctium lappa [Ueno 2011]
- inulin + H2O -> ? (and hydrolysis of inulin-type fructans); Asparagus officinalis [Ueno 2018]
- inulin + H2O -> ? (gene product Wfh-sm1 shows less than 1% activity with inulin compared to sucrose); Triticum aestivum [Kawakami 2012]
- inulin + H2O -> ? (high activity); Helianthus tuberosus [Zhan 2018]
- inulin + H2O -> ? (large amount of monosaccharides and a trace amount of oligosaccharide are produced); Meyerozyma guilliermondii, Meyerozyma guilliermondii OUC1 [Gao 2007]
- inulin + H2O -> ? (large amount of monosaccharides and a trace amount of oligosaccharides are detected after the hydrolysis); Meyerozyma guilliermondii [Gong 2007]
- inulin + H2O -> ? (large amount of monosaccharides and a trace amount of oligosaccharides are detected, exoinulinase activity); Debaryomyces hansenii, Papiliotrema aurea, Debaryomyces hansenii G7a1, Papiliotrema aurea G7a [Gao 2007]
- inulin + H2O -> beta-D-fructose + ?; Cichorium intybus, Aspergillus awamori, Aspergillus awamori EI, Arabidopsis thaliana, Penicillium janczewskii [Verhaest 2005, Nagem 2004, De Coninck 2005, Pessoni 2007]
- inulin + H2O -> beta-D-fructose + sucrose + ?; Vernonia herbacea [Portes 2006]
- inulin + H2O -> beta-D-fructose + sucrose + ? (9% enzyme activity in comparison to levan); Lactiplantibacillus pentosus [Paludan-Muller 2002]
- inulin + H2O -> beta-D-Fruf-(2-1)-beta-D-Fruf + ?; Aspergillus ficuum [Mutanda 2009]
- inulin + H2O -> D-fructose + ?; Actinomyces naeslundii, Streptococcus mutans, Streptococcus mutans GS-5, Streptococcus salivarius, Cichorium intybus, Penicillium sp., Penicillium sp. TN-88 [Norman 1995, Burne 1987, Takahashi 1985, Igarashi 1992, De Roover 1999, Moriyama 2007]
- inulin + H2O -> D-fructose + ? (39% activity of isoform w1 and 22% of w2 in comparison to substrate 1-kestose); Triticum aestivum [Van Den Ende 2003]
- inulin + H2O -> D-fructose + ? (product: after incubation at 50°C for 1 h); Aspergillus ficuum [Mutanda 2009]
- inulin + H2O -> D-fructose + ? (root powder extract of Asparagus officinalis. The product mainly consists of fructose and traces of glucose); Kluyveromyces marxianus, Kluyveromyces marxianus Ys-1 [Singh 2008]
- inulin + H2O -> D-fructose + D-glucose + fructooligosaccharides; Papiliotrema aurea, Papiliotrema aurea G7a [Sheng 2008]
- inulin + H2O -> D-fructose + D-glucose + fructooligosaccharides (a typical solution product consists of a mixture of fructose (155 g/l), glucose (155 g/l), sucrose (132 g/l) and fructooligosaccharides (50 g/l)); Kluyveromyces marxianus [Santos 2007]
- inulin + H2O -> D-fructose + fructooligosaccharides (product: crude inulinase); Papiliotrema aurea, Papiliotrema aurea G7a [Sheng 2008]
- inulin + H2O -> D-glucose + D-fructose + ?; Kluyveromyces marxianus, Kluyveromyces marxianus Ys-1 [Singh 2007b]
- inulin + H2O -> oligofructosides; Aspergillus fumigatus [Gill 2004]
- inulin + H2O -> sucrose + ?; Aspergillus ficuum [Mutanda 2009]
- inulin-type fructans (beta-2,1) + H2O -> D-fructose (poorly substrate); Beta vulgaris [Van den Ende 2003]
- inulobiose + H2O -> ? (12% activity compared to 1-kestose); Arctium lappa [Ueno 2011]
- inulobiose + H2O -> beta-D-fructofuranose + alpha-D-glucopyranose (inulin is an intermediate product); Aspergillus awamori [Kulminskaya 2003]
- inuloheptaose + H2O -> beta-D-fructofuranose + alpha-D-glucopyranose (inulohexaose, inulopentaose, inulotetraose, inulotriose, inulobiose and inulin are intermediate products); Aspergillus awamori [Kulminskaya 2003]
- inulohexaose + H2O -> beta-D-fructofuranose + alpha-D-glucopyranose (inulopentaose, inulotetraose, inulotriose, inulobiose and inulin are intermediate products); Aspergillus awamori [Kulminskaya 2003]
- inulopentaose + H2O -> beta-D-fructofuranose + alpha-D-glucopyranose (inulotetraose, inulotriose, inulobiose and inulin are intermediate products); Aspergillus awamori [Kulminskaya 2003]
- inulotetraose + H2O -> beta-D-fructofuranose + alpha-D-glucopyranose (inulotriose, inulobiose and inulin are intermediate products); Aspergillus awamori [Kulminskaya 2003]
- inulotriose + H2O -> ? (41% activity compared to 1-kestose); Arctium lappa [Ueno 2011]
- inulotriose + H2O -> beta-D-fructofuranose + alpha-D-glucopyranose (inulobiose and inulin are intermediate products); Aspergillus awamori [Kulminskaya 2003]
- levan + H2O -> ?; Bacillus subtilis [Martel 2011]
- levan + H2O -> ? (0.9% activity compared to 1-kestose); Helianthus tuberosus [Xu 2015]
- levan + H2O -> ? (2% activity compared to 1-kestose); Helianthus tuberosus [Xu 2015]
- levan + H2O -> ? (commercial Erwinia herbicola levan and levan from Leuconostoc mesenteroides DSM 20343-fermented fava bean doughs, combined activity of exoinulinase/levanase); Paenibacillus amylolyticus [Shi 2019]
- levan + H2O -> ? (gene product Wfh-sm1 shows less than 1% activity with levan compared to sucrose); Triticum aestivum [Kawakami 2012]
- levan + H2O -> ? (low to moderate activity); Helianthus tuberosus [Zhan 2018]
- levan + H2O -> ? (lower activity); Lolium perenne, Lolium perenne Bravo [Lothier 2014]
- levan + H2O -> beta-D-fructofuranose + alpha-D-glucopyranose + ?; Aspergillus awamori [Kulminskaya 2003]
- levan + H2O -> beta-D-fructose + ?; Triticum aestivum, Aspergillus awamori, Aspergillus awamori EI, Beta vulgaris, Arabidopsis thaliana, Cichorium intybus [Kawakami 2005, Van Riet 2006, Nagem 2004, Van den Ende 2004]
- levan + H2O -> beta-D-fructose + ? (100% activity); Phleum pratense [Tamura 2011]
- levan + H2O -> D-fructose + ?; Actinomyces naeslundii, Streptococcus mutans, Streptococcus mutans GS-5, Streptococcus salivarius, Kluyveromyces marxianus [Norman 1995, Burne 1987, Takahashi 1985, Arrizon 2011]
- levan + H2O -> D-fructose + ? (0.5% activity compared to 1,1-kestotetraose); Lolium perenne [Lothier 2007]
- levan + H2O -> D-fructose + ? (100% enzyme activity); Lactiplantibacillus pentosus, Lactiplantibacillus pentosus B235 [Paludan-Muller 2002]
- levan + H2O -> D-fructose + ? (4% activity of isoform w1 and 3% of w2 in comparison to substrate 1-kestose); Triticum aestivum [Van Den Ende 2003]

References:
[Norman 1995] Norman, J.M.; Bunny, K.L.; Giffard, P.M. Characterization of levJ, a sucrase/fructanase-encoding gene from Actinomyces naeslundii T14V, and comparison of its product with other sucrose-cleaving enzymes (1995), Gene, 152, 93-98.
[Burne 1987] Burne, R.A.; Schilling, K.; Bowen, W.H.; Yasbin, R.E. Expression, purification, and characterization of an exo-beta-D-fructosidase of Streptococcus mutans (1987), J. Bacteriol., 169, 4507-4517.
[Takahashi 1985] Takahashi, N.; Mizuno, F.; Takamori, K. Purification and preliminary characterization of exo-beta-D-fructosidase in Streptococcus salivarius KTA-19 (1985), Infect. Immun., 47, 271-276.
[Frehner 1984] Frehner, M.; Keller, F.; Wiemken, A. Localisation of fructan metabolism in the vacuoles isolated from protoplasts of jerusalem artichoke tubers (Helianthus tuberosus L.) (1984), J. Plant Physiol., 116, 197-208.
[Igarashi 1992] Igarashi, T.; Yakamoto, A.; Goto, N. Characterization of an exo-beta-D-fructosidase from Streptococcus mutants ingbritt (1992), Microbiol. Immunol., 36, 643-647.
[Burne 1992] Burne, R.A.; Penders, J.E.C. Characterization of the Streptococcus mutans GS-5 fruA gene encoding exo-beta-D-fructosidase (1992), Infect. Immun., 60, 4621-4632.
[Henson 1996] Henson, C.A.; Livingston III, D.P. Purification and characterization of an oat fructan exohydrolase that preferentially hydrolyzes beta-2,6-fructans (1996), Plant Physiol., 110, 639-644.
[Henson 1998] Henson, C.A.; Livingston III, D.P. Characterization of a fructan exohydrolase purified from barley stems that hydrolyzes multiple fructofuranosidic linkages (1998), Plant Physiol. Biochem., 36, 715-720.
[De Roover 1999] De Roover, J.; Van Laere, A.; De Winter, M.; Timmermanns, J.W.; Van den Ende, W. Purification and properties of a second fructan exohydrolase from the roots of Chicorium intybus (1999), Physiol. Plant., 106, 28-34.
[Verhaest 2004] Verhaest, M.; Van den Ende, W.; Yoshida, M.; Le Roy, K.; Peeraer, Y.; Sansen, S.; De Ranter, C.J.; Van Laere, A.; Rabijns, A. Crystallization and preliminary X-ray diffraction study of fructan 1-exohydrolase IIa from Cichorium intybus (2004), Acta Crystallogr. Sect. D, 60, 553-554.
[Gill 2004] Gill, P.K.; Manhas, R.K.; Singh, J.; Singh, P. Purification and characterization of an exoinulinase from Aspergillus fumigatus (2004), Appl. Biochem. Biotechnol., 117, 19-32.
[Kulminskaya 2003] Kulminskaya, A.A.; Arand, M.; Eneyskaya, E.V.; Ivanen, D.R.; Shabalin, K.A.; Shishlyannikov, S.M.; Saveliev, A.N.; Korneeva, O.S.; Neustroev, K.N. Biochemical characterization of Aspergillus awamori exoinulinase: substrate binding characteristics and regioselectivity of hydrolysis (2003), Biochim. Biophys. Acta, 1650, 22-29.
[Moriyama 2002] Moriyama, S.; Akimoto, H.; Suetsugu, N.; Kawasaki, S.; Nakamura, T.; Ohta, K. Purification and properties of an extracellular exoinulinase from Penicillium sp. strain TN-88 and sequence analysis of the encoding gene (2002), Biosci. Biotechnol. Biochem., 66, 1887-1896.
[Jing 2003] Jing, W.; Zhengyu, J.; Bo, J.; Xueming, X. Separation and identification of exo- and endoinulinase from Aspergillus ficuum (2003), Curr. Microbiol., 47, 109-112.
[Hamdy 2002] Hamdy, H.S. Purification and some important characters of extracellular inulinase of Alternaria alternata (Fr.) Keissler (2002), Indian J. Exp. Biol., 40, 1393-1398.
[Michiels 2004] Michiels, A.; Van Laere, A.; Van den Ende, W.; Tucker, M. Expression analysis of a chicory fructan 1-exohydrolase gene reveals complex regulation by cold (2004), J. Exp. Bot., 55, 1325-1333.
[Van den Ende 2000] Van den Ende, W.; Michiels, A.; De Roover, J.; Verhaert, P.; Van Laere, A. Cloning and functional analysis of chicory root fructan1-exohydrolase I (1-FEH I): a vacuolar enzyme derived from a cell-wall invertase ancestor? Mass fingerprint of the 1-FEH I enzyme (2000), Plant J., 24, 447-456.
[Van den Ende 2003] Van den Ende, W.; De Coninck, B.; Clerens, S.; Vergauwen, R.; Van Laere, A. Unexpected presence of fructan 6-exohydrolases (6-FEHs) in non-fructan plants: characterization, cloning, mass mapping and functional analysis of a novel 'cell-wall invertase-like' specific 6-FEH from sugar beet (Beta vulgaris L.) (2003), Plant J., 36, 697-710.
[Van den Ende 2001] Van den Ende, W.; Michiels, A.; Van Wonterghem, D.; Clerens, S.P.; De Roover, J.; Van Laere, A.J. Defoliation induces fructan 1-exohydrolase II in witloof chicory roots. Cloning and purification of two isoforms, fructan 1-exohydrolase IIa and fructan 1-exohydrolase IIb. Mass fingerprint of the fructan 1-exohydrolase II enzymes (2001), Plant Physiol., 126, 1186-1195.
[Van Den Ende 2003] Van Den Ende, W.; Clerens, S.; Vergauwen, R.; Van Riet, L.; Van Laere, A.; Yoshida, M.; Kawakami, A. Fructan 1-exohydrolases. beta-(2,1)-trimmers during graminan biosynthesis in stems of wheat? Purification, characterization, mass mapping, and cloning of two fructan 1-exohydrolase isoforms (2003), Plant Physiol., 131, 621-631.
[Zhang 2004] Zhang, L.; Zhao, C.; Zhu, D.; Ohta, Y.; Wang, Y. Purification and characterization of inulinase from Aspergillus niger AF10 expressed in Pichia pastoris (2004), Protein Expr. Purif., 35, 272-275.
[Paludan-Muller 2002] Paludan-Muller, C.; Gram, L.; Rattray, F.P. Purification and characterisation of an extracellular fructan beta-fructosidase from a Lactobacillus pentosus strain isolated from fermented fish (2002), Syst. Appl. Microbiol., 25, 13-20.
[Uzunova 2001] Uzunova, K.; Vassileva, A.; Kambourova, M.; Ivanova, V.; Spasova, D.; Mandeva, R.; Derekova, A.; Tonkova, A. Production and properties of a bacterial thermostable exo-inulinase (2001), Z. Naturforsch. C, 56, 1022-1028.
[Verhaest 2005] Verhaest, M.; Ende, W.V.; Roy, K.L.; De Ranter, C.J.; Laere, A.V.; Rabijns, A. X-ray diffraction structure of a plant glycosyl hydrolase family 32 protein: fructan 1-exohydrolase IIa of Cichorium intybus (2005), Plant J., 41, 400-411.
[Yang 2004] Yang, J.; Zhang, J.; Wang, Z.; Zhu, Q.; Liu, L. Activities of fructan- and sucrose-metabolizing enzymes in wheat stems subjected to water stress during grain filling (2004), Planta, 220, 331-343.
[Benkeblia 2005] Benkeblia, N.; Ueno, K.; Onodera, S.; Shiomi, N. Variation of fructooligosaccharides and their metabolizing enzymes in onion bulb (Allium cepa L. cv. Tenshin) during long-term storage (2005), J. Food Sci., 70, S208-S214.
[Kawakami 2005] Kawakami, A.; Yoshida, M.; Van den Ende, W. Molecular cloning and functional analysis of a novel 6&1-FEH from wheat (Triticum aestivum L.) preferentially degrading small graminans like bifurcose (2005), Gene, 358, 93-101.
[Van Riet 2006] Van Riet, L.; Nagaraj, V.; Van den Ende, W.; Clerens, S.; Wiemken, A.; van Laere, A. Purification, cloning and functional characterization of a fructan 6-exohydrolase from wheat (Triticum aestivum L.) (2006), J. Exp. Bot., 57, 213-223.
[Nagem 2004] Nagem, R.A.; Rojas, A.L.; Golubev, A.M.; Korneeva, O.S.; Eneyskaya, E.V.; Kulminskaya, A.A.; Neustroev, K.N.; Polikarpov, I. Crystal structure of exo-inulinase from Aspergillus awamori: the enzyme fold and structural determinants of substrate recognition (2004), J. Mol. Biol., 344, 471-480.
[De Coninck 2005] De Coninck, B.; Le Roy, K.; Francis, I.; Clerens, S.; Vergauwen, R.; Halliday, A.M.; Smith, S.M.; Van Laere, A.; van den Ende, W. Arabidopsis AtcwINV3 and 6 are not invertases but are fructan exohydrolases (FEHs) with different substrate specificities (2005), Plant Cell Environ., 28, 432-443.
[Portes 2006] Portes, M.T.; Carvalho, M.A. Spatial distribution of fructans and fructan metabolizing enzymes in rhizophores of Vernonia herbacea (Vell.) Rusby (Asteraceae) in different developmental phases (2006), Plant Sci., 170, 624-633.
[Van den Ende 2004] Van den Ende, W.; De Coninck, B.; Van Laere, A. Plant fructan exohydrolases: a role in signaling and defense? (2004), Trends Plant Sci., 9, 523-528.
[Singh 2007a] Singh, R.S.; Sooch, B.S.; Puri, M. Optimization of medium and process parameters for the production of inulinase from a newly isolated Kluyveromyces marxianus YS-1 (2007), Biores. Technol., 98, 2518-2525.
[Singh 2008] Singh, R.S.; Bhermi, H.K. Production of extracellular exoinulinase from Kluyveromyces marxianus YS-1 using root tubers of Asparagus officinalis (2008), Biores. Technol., 99, 7418-7423.
[Zhang 2006] Zhang, W.; Ge, X. Improvement of fructanohydrolase production in Aspergillus niger SL-09 by sucrose ester (2006), Food Technol. Biotechnol., 44, 59-64.
[Santos 2007] Santos, A.M.; Maugeri, F. Synthesis of fructooligosaccharides from sucrose using inulinase from Kluyveromyces marxianus (2007), Food Technol. Biotechnol., 45, 181-186.
[Moriyama 2006] Moriyama, S.; Muguruma, M.; Ohta, K. Quantitative expression analysis of inulinase gene cluster of Penicillium sp. strain TN-88 (2006), J. Biosci. Bioeng., 101, 277-279.
[Moriyama 2007] Moriyama, S.; Ohta, K. Functional characterization and evolutionary implication of the internal 157-amino-acid sequence of an exoinulinase from Penicillium sp. strain TN-88 (2007), J. Biosci. Bioeng., 103, 293-297.
[Lothier 2007] Lothier, J.; Lasseur, B.; Le Roy, K.; Van Laere, A.; Prudhomme, M.P.; Barre, P.; Van den Ende, W.; Morvan-Bertrand, A. Cloning, gene mapping, and functional analysis of a fructan 1-exohydrolase (1-FEH) from Lolium perenne implicated in fructan synthesis rather than in fructan mobilization (2007), J. Exp. Bot., 58, 1969-1983.
[Narai-Kanayama 2007] Narai-Kanayama, A.; Tokita, N.; Aso, K. Dependence of fructooligosaccharide content on activity of fructooligosaccharide-metabolizing enzymes in yacon (Smallanthus sonchifolius) tuberous roots during storage (2007), J. Food Sci., 72, S381-S387.
[Gong 2007] Gong, F.; Sheng, J.; Chi, Z.; Li, J. Inulinase production by a marine yeast Pichia guilliermondii and inulin hydrolysis by the crude inulinase (2007), J. Ind. Microbiol. Biotechnol., 34, 179-185.
[Singh 2007b] Singh, R.S.; Dhaliwal, R.; Puri, M. Partial purification and characterization of exoinulinase from Kluyveromyces marxianus YS-1 for preparation of high-fructose syrup (2007), J. Microbiol. Biotechnol., 17, 733-738.
[Gao 2007] Gao, L.; Chi, Z.; Sheng, J.; Wang, L.; Li, J.; Gong, F. Inulinase-producing marine yeasts: evaluation of their diversity and inulin hydrolysis by their crude enzymes (2007), Microb. Ecol., 54, 722-729.
[Pessoni 2007] Pessoni, R.A.; Braga, M.R.; Figueiredo-Ribeiro, R.d.e.C. Purification and properties of exo-inulinases from Penicillium janczewskii growing on distinct carbon sources (2007), Mycologia, 99, 493-503.
[Verhaest 2007] Verhaest, M.; Lammens, W.; Le Roy, K.; De Ranter, C.J.; Van Laere, A.; Rabijns, A.; Van den Ende, W. Insights into the fine architecture of the active site of chicory fructan 1-exohydrolase: 1-kestose as substrate vs sucrose as inhibitor (2007), New Phytol., 174, 90-100.
[Le Roy 2007a] Le Roy, K.; Verhaest, M.; Rabijns, A.; Clerens, S.; Van Laere, A.; Van den Ende, W. N-glycosylation affects substrate specificity of chicory fructan 1-exohydrolase: evidence for the presence of an inulin binding cleft (2007), New Phytol., 176, 317-324.
[Le Roy 2008] Le Roy, K.; Lammens, W.; Van Laere, A.; Van den Ende, W. Influencing the binding configuration of sucrose in the active sites of chicory fructan 1-exohydrolase and sugar beet fructan 6-exohydrolase (2008), New Phytol., 178, 572-580.
[Le Roy 2007b] Le Roy, K.; Lammens, W.; Verhaest, M.; De Coninck, B.; Rabijns, A.; Van Laere, A.; Van den Ende, W. Unraveling the difference between invertases and fructan exohydrolases: a single amino acid (Asp-239) substitution transforms Arabidopsis cell wall invertase1 into a fructan 1-exohydrolase (2007), Plant Physiol., 145, 616-625.
[Sheng 2008] Sheng, J.; Chi, Z.; Gong, F.; Li, J. Purification and Characterization of Extracellular Inulinase from a Marine Yeast Cryptococcus aureus G7a and Inulin Hydrolysis by the Purified Inulinase (2008), Appl. Biochem. Biotechnol., 144, 111-121.
[Mutanda 2009] Mutanda, T.; Wilhelmi, B.; Whiteley, C.G. Controlled production of fructose by an exoinulinase from Aspergillus ficuum (2009), Appl. Biochem. Biotechnol., 159, 65-77.
[Zhang 2009] Zhang, J.; Dell, B.; Conocono, E.; Waters, I.; Setter, T.; Appels, R. Water deficits in wheat: Fructan exohydrolase (1-FEH) mRNA expression and relationship to soluble carbohydrate concentrations in two varieties (2009), New Phytol., 181, 843-850.
[Martel 2011] Martel, C.M.; Parker, J.E.; Jackson, C.J.; Warrilow, A.G.; Rolley, N.; Greig, C.; Morris, S.M.; Donnison, I.S.; Kelly, D.E.; Kelly, S.L. Expression of bacterial levanase in yeast enables simultaneous saccharification and fermentation of grass juice to bioethanol (2011), Biores. Technol., 102, 1503-1508.
[Arrizon 2011] Arrizon, J.; Morel, S.; Gschaedler, A.; Monsan, P. Purification and substrate specificities of a fructanase from Kluyveromyces marxianus isolated from the fermentation process of Mezcal (2011), Biores. Technol., 102, 3298-3303.
[Ueno 2011] Ueno, K.; Ishiguro, Y.; Yoshida, M.; Onodera, S.; Shiomi, N. Cloning and functional characterization of a fructan 1-exohydrolase (1-FEH) in edible burdock (Arctium lappa L.) (2011), Chem. Cent. J., 5, 16.
[Tamura 2011] Tamura, K.I.; Sanada, Y.; Tase, K.; Komatsu, T.; Yoshida, M. Pp6-FEH1 encodes an enzyme for degradation of highly polymerized levan and is transcriptionally induced by defoliation in timothy (Phleum pratense L.) (2011), J. Exp. Bot., 62, 3421-3431.
[Kawakami 2012] Kawakami, A.; Yoshida, M. Graminan breakdown by fructan exohydrolase induced in winter wheat inoculated with snow mold (2012), J. Plant Physiol., 169, 294-302.
[Martinez 2014] Martinez, D.; Cutino-Avila, B.; Perez, E.R.; Menendez, C.; Hernandez, L.; Del Monte-Martinez, A. A thermostable exo-beta-fructosidase immobilised through rational design (2014), Food Chem., 145, 826-831.
[Lothier 2014] Lothier, J.; Van Laere, A.; Prudhomme, M.P.; Van den Ende, W.; Morvan-Bertrand, A. Cloning and characterization of a novel fructan 6-exohydrolase strongly inhibited by sucrose in Lolium perenne (2014), Planta, 240, 629-643.
[Shi 2019] Shi, Q.; Hou, Y.; Xu, Y.; Moerkeberg Krogh, K.B.R.; Tenkanen, M. Enzymatic analysis of levan produced by lactic acid bacteria in fermented doughs (2019), Carbohydr. Polym., 208, 285-293 .
[Gasperl 2015] Gasperl, A.; Morvan-Bertrand, A.; Prudhomme, M.P.; van der Graaff, E.; Roitsch, T. A simple and fast kinetic assay for the determination of fructan exohydrolase activity in perennial ryegrass (Lolium perenne L.) (2015), Front. Plant Sci., 6, 1154 .
[Xu 2015] Xu, H.; Liang, M.; Xu, L.; Li, H.; Zhang, X.; Kang, J.; Zhao, Q.; Zhao, H. Cloning and functional characterization of two abiotic stress-responsive Jerusalem artichoke (Helianthus tuberosus) fructan 1-exohydrolases (1-FEHs) (2015), Plant Mol. Biol., 87, 81-98 .
[Zhan 2018] Zhan, W.; Jin, L.; Jiao, J.; Zhang, X.; Zhang, Y.; Zhao, H.; Liang, M. Expression and purification of plant fructan exohydrolases and their potential applications in fructose production (2018), Int. J. Biol. Macromol., 108, 9-17 .
[Ueno 2018] Ueno, K.; Sonoda, T.; Yoshida, M.; Shiomi, N.; Onodera, S. Purification, characterization, and functional analysis of a novel 6G&1-FEH mainly hydrolyzing neokestose from Asparagus (2018), J. Exp. Bot., 69, 4295-4308 .
[Meguro-Maoka 2016] Meguro-Maoka, A.; Yoshida, M. Analysis of seasonal expression levels of wheat fructan exohydrolase (FEH) genes regulating fructan metabolism involved in wintering ability (2016), J. Plant Physiol., 191, 54-62 .